Enzyme: N-acetylglucosaminylphosphatidylinositol deacetylase
EC 3.5.1.89
Class: Hydrolases > Acting on carbon-nitrogen bonds, other than peptide bonds > In linear amides
Systematic name: 6-(N-acetyl-alpha-D-glucosaminyl)-1-phosphatidyl-1D-myo-inositol acetylhydrolase
Also called: N-acetyl-D-glucosaminylphosphatidylinositol acetylhydrolase; N-acetylglucosaminylphosphatidylinositol de-N-acetylase; GlcNAc-PI de-N-acetylase; GlcNAc-PI deacetylase; acetylglucosaminylphosphatidylinositol deacetylase

Reaction
  6-(N-acetyl-alpha-D-glucosaminyl)-1-phosphatidyl-1D-myo-inositol + H2O = 6-(alpha-D-glucosaminyl)-1-phosphatidyl-1D-myo-inositol + acetate

Reactions in KEGG
  G00143 + H2O <=> G00144 + Acetate (R05917)
  N-Acetyl-D-glucosaminylphosphatidylinositol + H2O <=> 6-(alpha-D-Glucosaminyl)-1-phosphatidyl-1D-myo-inositol + Acetate (R03482)

Substrates
  6-(N-acetyl-alpha-D-glucosaminyl)-1-phosphatidyl-1D-myo-inositol; H2O

Products
  6-(alpha-D-glucosaminyl)-1-phosphatidyl-1D-myo-inositol; acetate

Pathways
  Glycosylphosphatidylinositol (GPI)-anchor biosynthesis (map00563)
  Metabolic pathways (map01100)

Comment
  Involved in the second step of glycosylphosphatidylinositol (GPI) anchor formation in all eukaryotes. The enzyme appears to be composed of a single subunit (PIG-L in mammalian cells and GPI12 in yeast). In some species, the long-chain sn-1-acyl group of the phosphatidyl group is replaced by a long-chain alkyl or alk-1-enyl group.

Orthologs
  N-acetylglucosaminylphosphatidylinositol deacetylase (PIGL, K03434): human PIGL; budding yeast GPI12; Arabidopsis AT2G27340, AT3G58130

History
  EC 3.5.1.89 created 1992 as EC 3.1.1.69, transferred 2002 to EC 3.5.1.89, modified 2002

References
  Doering TL et al. Biosynthesis of the glycosyl phosphatidylinositol membrane anchor of the trypanosome variant surface glycoprotein. Origin of the non-acetylated glucosamine. J Biol Chem 264:11168-73 (1989) PMID:2525555
  Nakamura N et al. Expression cloning of PIG-L, a candidate N-acetylglucosaminyl-phosphatidylinositol deacetylase. J Biol Chem 272:15834-40 (1997) PMID:9188481
  Watanabe R et al. Mammalian PIG-L and its yeast homologue Gpi12p are N-acetylglucosaminylphosphatidylinositol de-N-acetylases essential in glycosylphosphatidylinositol biosynthesis. Biochem J 339 ( Pt 1):185-92 (1999) PMID:10085243
  Smith TK et al. Specificity of GlcNAc-PI de-N-acetylase of GPI biosynthesis and synthesis of parasite-specific suicide substrate inhibitors. EMBO J 20:3322-32 (2001) PMID:11432820
